A KEGG module

Reaction steps
1. Triacylglycerol => 1,2-Diacyl-sn-glycerol. Triacylglycerol + H2O <=> 1,2-Diacyl-sn-glycerol + Fatty acid (R02250, EC 3.1.1.3); catalysed by triacylglycerol lipase (lip, TGL2, K01046), bile salt-stimulated lipase (CEL, K12298), patatin-like phospholipase domain-containing protein 3 (PNPLA3, K13534), pancreatic triacylglycerol lipase (PNLIP, PL, K14073), pancreatic lipase-related protein 1 (PNLIPRP1, PLRP1, K14074), pancreatic lipase-related protein 2 (PNLIPRP2, PLRP2, K14075), pancreatic lipase-related protein 3 (PNLIPRP3, PLRP3, K14076), gastric triacylglycerol lipase (LIPF, K14452), TAG lipase / steryl ester hydrolase / phospholipase A2 / LPA acyltransferase (TGL4, K14674), TAG lipase / lysophosphatidylethanolamine acyltransferase (TGL3, K14675), patatin-like phospholipase domain-containing protein 2 (PNPLA2, ATGL, K16816), lipase ATG15 (ATG15, AUT5, K17900), hepatic triacylglycerol lipase (LIPC, K22283), endothelial lipase (LIPG, K22284). Genes: human LIPC, LIPG, CEL, PNPLA3, PNLIP, PNLIPRP1, PNLIPRP2, PNLIPRP3, LIPF, PNPLA2; budding yeast TGL2, TGL4, TGL5, TGL3, ATG15; Arabidopsis SDP1-LIKE, SDP1.
2. 1,2-Diacyl-sn-glycerol => 1-Acylglycerol. 1,2-Diacyl-sn-glycerol + H2O <=> 1-Acylglycerol + Fatty acid (R02687, EC 3.1.1.3); catalysed by triacylglycerol lipase (lip, TGL2, K01046), bile salt-stimulated lipase (CEL, K12298), patatin-like phospholipase domain-containing protein 3 (PNPLA3, K13534), pancreatic triacylglycerol lipase (PNLIP, PL, K14073), pancreatic lipase-related protein 1 (PNLIPRP1, PLRP1, K14074), pancreatic lipase-related protein 2 (PNLIPRP2, PLRP2, K14075), pancreatic lipase-related protein 3 (PNLIPRP3, PLRP3, K14076), gastric triacylglycerol lipase (LIPF, K14452), TAG lipase / steryl ester hydrolase / phospholipase A2 / LPA acyltransferase (TGL4, K14674), TAG lipase / lysophosphatidylethanolamine acyltransferase (TGL3, K14675), patatin-like phospholipase domain-containing protein 2 (PNPLA2, ATGL, K16816), lipase ATG15 (ATG15, AUT5, K17900), hepatic triacylglycerol lipase (LIPC, K22283), endothelial lipase (LIPG, K22284). Genes: human LIPC, LIPG, CEL, PNPLA3, PNLIP, PNLIPRP1, PNLIPRP2, PNLIPRP3, LIPF, PNPLA2; budding yeast TGL2, TGL4, TGL5, TGL3, ATG15; Arabidopsis SDP1-LIKE, SDP1.
3. 1-Acylglycerol => Glycerol. 1-Acylglycerol + H2O <=> Glycerol + Fatty acid (R01351, EC 3.1.1.23); catalysed by acylglycerol lipase (MGLL, K01054), abhydrolase domain-containing protein 16A (ABHD16A, K25824), acylglycerol lipase (MGL2, K28801). Genes: human MGLL, ABHD16A; budding yeast YJU3; Arabidopsis AT1G11090, AT1G18360, AT1G73480.

Required orthologs, block by block
1. triacylglycerol lipase (lip, TGL2, K01046) or bile salt-stimulated lipase (CEL, K12298) or patatin-like phospholipase domain-containing protein 2 (PNPLA2, ATGL, K16816) or patatin-like phospholipase domain-containing protein 3 (PNPLA3, K13534) or pancreatic triacylglycerol lipase (PNLIP, PL, K14073) or pancreatic lipase-related protein 1 (PNLIPRP1, PLRP1, K14074) or pancreatic lipase-related protein 2 (PNLIPRP2, PLRP2, K14075) or pancreatic lipase-related protein 3 (PNLIPRP3, PLRP3, K14076) or hepatic triacylglycerol lipase (LIPC, K22283) or gastric triacylglycerol lipase (LIPF, K14452) or endothelial lipase (LIPG, K22284) or TAG lipase / steryl ester hydrolase / phospholipase A2 / LPA acyltransferase (TGL4, K14674) or TAG lipase / lysophosphatidylethanolamine acyltransferase (TGL3, K14675) or lipase ATG15 (ATG15, AUT5, K17900)
2. acylglycerol lipase (MGLL, K01054) or abhydrolase domain-containing protein 16A (ABHD16A, K25824) or acylglycerol lipase (MGL2, K28801)

Logical definition
(K01046,K12298,K16816,K13534,K14073,K14074,K14075,K14076,K22283,K14452,K22284,K14674,K14675,K17900) (K01054,K25824,K28801)

This module is Acylglycerol degradation.
KEGG module M00098
Type: Pathway module

Pathways
  Glycerolipid metabolism (map00561)
  Metabolic pathways (map01100)
